Fatty acid biosynthesis in Actinobacillus pleuropneumoniae serotype 5b (strain L20)

Class: Lipid metabolism

Member: Acyl carrier protein, gene acpP (APL_1819), UniProt A3N3B5
  Location: Cytoplasm
  Function: Carrier of the growing fatty acid chain in fatty acid biosynthesis.
  Evidence for the pathway: by sequence model
Member: 3-hydroxydecanoyl-[acyl-carrier-protein] dehydratase, gene fabA (APL_1889), UniProt A3N3I3, EC 4.2.1.59, 5.3.3.14
  a (3R)-hydroxyacyl-[ACP] = a (2E)-enoyl-[ACP] + H2O [RHEA:13097]
  (3R)-hydroxydecanoyl-[ACP] = (2E)-decenoyl-[ACP] + H2O [RHEA:41860]
  (2E)-decenoyl-[ACP] = (3Z)-decenoyl-[ACP] [RHEA:23568]
  Location: Cytoplasm
  Function: Necessary for the introduction of cis unsaturation into fatty acids. Catalyzes the dehydration of (3R)-3-hydroxydecanoyl-ACP to E-(2)-decenoyl-ACP and then its isomerization to Z-(3)-decenoyl-ACP. Can catalyze the dehydratase reaction for beta-hydroxyacyl-ACPs with saturated chain lengths up to 16:0, being most active on intermediate chain length.
  Evidence for the pathway: by sequence model
Member: Beta-ketoacyl-[acyl-carrier-protein] synthase III, gene fabH (APL_1384), UniProt A3N232, EC 2.3.1.180
  malonyl-[ACP] + acetyl-CoA + H(+) = 3-oxobutanoyl-[ACP] + CO2 + CoA [RHEA:12080]
  Location: Cytoplasm
  Function: Catalyzes the condensation reaction of fatty acid synthesis by the addition to an acyl acceptor of two carbons from malonyl-ACP. Catalyzes the first condensation reaction which initiates fatty acid synthesis and may therefore play a role in governing the total rate of fatty acid production. Possesses both acetoacetyl-ACP synthase and acetyl transacylase activities. Its substrate specificity determines the biosynthesis of branched-chain and/or straight-chain of fatty acids.
  Evidence for the pathway: by sequence model
